# Anisotropine methylbromide (USAN)
KEGG drug D00232
Also called: Octatropine methylbromide (INN); Methyloctatropine bromide (JAN); Valpin (TN); Valpin 50 (TN)

[Properties]
  Formula: C17H32NO2. Br
  Exact mass: 361.1616
  Mol weight: 362.35

[Efficacy]
  Antispasmodic, Muscarinic acetylcholine receptor antagonist

[Pathways of the targets]
  Neuroactive ligand-receptor interaction (hsa04080)
  Cholinergic synapse (hsa04725)

[Class]
  Neuropsychiatric agent
  DG01491  Muscarinic cholinergic receptor antagonist

[Classification]
  Risk category of Japanese OTC drugs > Second-class OTC drugs > Inorganic and organic chemicals > Anisotropine methylbromide
  Risk category of Japanese OTC drugs > Second-class OTC drugs > Inorganic and organic chemicals > Methyloctatropine
  Drug groups > Neuropsychiatric agent > DG01491  Muscarinic cholinergic receptor antagonist
  Target-based classification of drugs > G Protein-coupled receptors > Rhodopsin family > Acetylcholine (muscarinic) > CHRM

[Comment]
  Tropane derivative
  Same as: C06830

[Cross-references]
  CAS: 80-50-2
  PubChem: 7847299
  ChEBI: 2739
  LigandBox: D00232
  J-GLOBAL: J243.983B
